Protein: RSC1A1 (regulator of solute carriers 1)
Species: Sus scrofa
Database: PhosphoSitePlus regulatory sites
Protein type: Vesicle
UniProt: Q29106

Modified sites with a known effect (1):
- S370 phosphorylation: LHELLVIsSKPALEN | function: intracellular localization | note: increases nuclear export | PMID 19765263
